RHEA:45820: succinyl-CoA:mesaconate CoA transferase

Enzyme classification: EC 2.8.3.26, succinyl-CoA:mesaconate CoA transferase
Equation: mesaconate + succinyl-CoA = 2-methylfumaryl-CoA + succinate
Participants:
- mesaconate [mesaconate(2−)]: CHEBI:36986; formula C5H4O4, charge -2; SMILES C/C(=C\C(=O)[O-])C(=O)[O-]
- succinyl-CoA [succinyl-CoA(5−)]: CHEBI:57292; formula C25H35N7O19P3S, charge -5; SMILES CC(C)(COP(=O)([O-])OP(=O)([O-])OC[C@H]1O[C@@H](n2cnc3c(N)ncnc32)[C@H](O)[C@@H]1OP(=O)([O-])[O-])[C@@H](O)C(=O)NCCC(=O)NCCSC(=O)CCC(=O)[O-]
- 2-methylfumaryl-CoA [mesaconyl-CoA(5−)]: CHEBI:75635; formula C26H35N7O19P3S, charge -5; SMILES C/C(=C\C(=O)[O-])C(=O)SCCNC(=O)CCNC(=O)[C@H](O)C(C)(C)COP(=O)([O-])OP(=O)([O-])OC[C@H]1O[C@@H](n2cnc3c(N)ncnc32)[C@H](O)[C@@H]1OP(=O)([O-])[O-]
- succinate [succinate(2−)]: CHEBI:30031; formula C4H4O4, charge -2; SMILES O=C([O-])CCC(=O)[O-]
Reaction SMILES (left to right): C/C(=C\C(=O)[O-])C(=O)[O-].CC(C)(COP(=O)([O-])OP(=O)([O-])OC[C@H]1O[C@@H](N2C=NC3=C2N=CN=C3N)[C@H](O)[C@@H]1OP(=O)([O-])[O-])[C@@H](O)C(=O)NCCC(=O)NCCSC(=O)CCC(=O)[O-]>>C/C(=C\C(=O)[O-])C(=O)SCCNC(=O)CCNC(=O)[C@H](O)C(C)(C)COP(=O)([O-])OP(=O)([O-])OC[C@H]1O[C@@H](N2C=NC3=C2N=CN=C3N)[C@H](O)[C@@H]1OP(=O)([O-])[O-].O=C([O-])CCC(=O)[O-]
Status: approved, chemically balanced.
Cross-references: MetaCyc RXN-12168

Enzymes curated in Swiss-Prot (2 proteins, 2 organisms):
- Haloarcula hispanica (strain ATCC 33960 / DSM 4426 / JCM 8911 / NBRC 102182 / NCIMB 2187 / VKM B-1755): mct, Succinyl-CoA:mesaconate CoA-transferase (G0HQ31; physiological direction left-to-right; experimental; PMID:28932214)
- Haloarcula marismortui (strain ATCC 43049 / DSM 3752 / JCM 8966 / VKM B-1809) (Halobacterium marismortui): mct, Succinyl-CoA:mesaconate CoA-transferase (Q5V468; physiological direction left-to-right; curator inference; PMID:21252347)

Literature: PMID:28932214, PMID:21252347
